Organism: Homo sapiens

Regulation collected from pathway and interaction resources:
Signalling regulators without a cited paper, each inhibits [this complex]: FST [CellChatDB-cofactors]

Intercellular roles and location: ecm, extracellular, intracellular, ligand, secreted

Target: INHA+INHBB
Identifier: complex of P05111_P09529